Relations of Homo sapiens MACF1 in Comparative Toxicogenomics Database, through Pathway Commons
Gene-to-gene relations here were derived automatically, often by joining two papers through a shared chemical. They need not mean that one gene acts on the other.

MACF1 has its expression controlled by EGF [PMID 24758408]; INS [PMID 28628672]; NOG [PMID 27188386]; TP53 [PMID 15016801].
MACF1 has its state changed by AQP7 [PMID 11972053, 32406909]; AQP9 [PMID 11972053, 19341753, 32406909]; AS3MT [PMID 28537708, 32406909]; CTSL [PMID 23968587, 32406909]; GSTO1 [PMID 16930657, 32406909]; PNP [PMID 12928150, 19248796, 32406909]; SLCO1B1 [PMID 16479312, 32406909].
MACF1 is affected by (-)-epigallocatechin 3-gallate [PMID 22079256]; 17beta-estradiol [PMID 22574217, 24758408, 31614463]; 2,3,7,8-tetrachlorodibenzodioxine [PMID 17942748, 23152189]; 3-isobutyl-1-methyl-7H-xanthine [PMID 28628672]; 4,4'-sulfonyldiphenol [PMID 28628672, 31601247]; 5-fluorouracil; Aflatoxin B2 alpha [PMID 30157460]; Arsenic [PMID 25304211]; Arsenic Trioxide [PMID 15894607]; CGP 52608 [PMID 28238834]; Copper [PMID 24690739]; FR900359 [PMID 37730182]; Lactic Acid [PMID 30851411]; Mercury [PMID 16823088]; N(alpha)-methyl-L-tryptophan [PMID 31054353]; Resveratrol [PMID 23557933]; Selenium [PMID 19244175]; T-2 toxin [PMID 34581912]; Vincristine [PMID 23649840]; Vitamin E [PMID 19244175]; acrolein [PMID 32699268, 32845096]; aflatoxin B1 [PMID 20106945, 27153756, 30157460]; all-trans-retinoic acid [PMID 15498508, 23724009]; alpha-pinene [PMID 32699268]; antimycin A [PMID 33512557].
MACF1 is affected by arsenite(3-) [PMID 32406909]; benzo[a]pyrene [PMID 27901495, 32717239]; benzo[a]pyrene diol epoxide I [PMID 19150397]; bis(2-ethylhexyl) phthalate [PMID 31163220]; bisphenol A [PMID 28628672, 31601247]; caffeine [PMID 35688186]; cisplatin [PMID 27392435]; copper(II) sulfate [PMID 19549813]; coumarin [PMID 35688186]; cyclosporin A [PMID 22147139]; decabromodiphenyl ether [PMID 31675489]; dexamethasone [PMID 28628672]; dicrotophos [PMID 28302478]; disulfiram [PMID 24690739]; dorsomorphin [PMID 27188386]; doxorubicin [PMID 29803840]; emodin [PMID 16045814]; fulvestrant [PMID 31601247]; indometacin [PMID 28628672]; ivermectin [PMID 32959892]; lead diacetate [PMID 22839698]; lead(0) [PMID 28903495]; methylmercury chloride [PMID 23179753, 26272509, 27188386, 28001369]; microcystin RR [PMID 19111056]; ozone [PMID 32699268, 32845096].
MACF1 is affected by paracetamol [PMID 21420995]; pentanal [PMID 26079696]; phenylmercury acetate [PMID 26272509]; polychlorobiphenyl [PMID 21334430]; potassium chromate [PMID 22079256]; quinolin-8-ol [PMID 21632981]; ribonucleotide; silicon dioxide [PMID 25895662]; sodium arsenite [PMID 25493608]; sunitinib [PMID 31533062]; tamibarotene [PMID 15498508]; testosterone enanthate [PMID 17440010]; thapsigargin [PMID 19442820]; titanium dioxide [PMID 34973136]; trichostatin A [PMID 26272509, 27188386]; valproic acid [PMID 24383497, 25979313, 29154799, 29427782]; volatile organic compound [PMID 32699268]; xylitol [PMID 32275922]; zinc protoporphyrin [PMID 22839698].
MACF1 is in a complex with G3BP1; RORA.